an N(4)-{beta-D-Gal-(1->4)-beta-D-GlcNAc-(1->2)-alpha-D-Man-(1->3)-[beta-D-Gal-(1->4)-beta-D-GlcNAc-(1->2)-alpha-D-Man-(1->6)]-beta-D-Man-(1->4)-beta-D-GlcNAc-(1->4)-beta-D-GlcNAc}-L-asparaginyl-[protein] + H2O = an N(4)-[beta-D-GlcNAc]-L-asparaginyl-[protein] + beta-D-Gal-(1->4)-beta-D-GlcNAc-(1->2)-alpha-D-Man-(1->3)-[beta-D-Gal-(1->4)-beta-D-GlcNAc-(1->2)-alpha-D-Man-(1->6)]-beta-D-Man-(1->4)-beta-D-GlcNAc
Rhea reaction RHEA:83995

Participants:
- an N(4)-{beta-D-Gal-(1->4)-beta-D-GlcNAc-(1->2)-alpha-D-Man-(1->3)-[beta-D-Gal-(1->4)-beta-D-GlcNAc-(1->2)-alpha-D-Man-(1->6)]-beta-D-Man-(1->4)-beta-D-GlcNAc-(1->4)-beta-D-GlcNAc}-L-asparaginyl-[protein]: GENERIC:20022; reactive part an N(4)-{beta-D-Gal-(1->4)-beta-D-GlcNAc-(1->2)-alpha-D-Man-(1->3)-[beta-D-Gal-(1->4)-beta-D-GlcNAc-(1->2)-alpha-D-Man-(1->6)]-beta-D-Man-(1->4)-beta-D-GlcNAc-(1->4)-beta-D-GlcNAc}-L-Asn residue (CHEBI:232681)
- H2O [water]: CHEBI:15377; formula H2O, charge 0; SMILES O
- an N(4)-[beta-D-GlcNAc]-L-asparaginyl-[protein]: GENERIC:20277; reactive part an N(4)-[beta-D-GlcNAc]-L-asparaginyl residue (CHEBI:192716)
- beta-D-Gal-(1->4)-beta-D-GlcNAc-(1->2)-alpha-D-Man-(1->3)-[beta-D-Gal-(1->4)-beta-D-GlcNAc-(1->2)-alpha-D-Man-(1->6)]-beta-D-Man-(1->4)-beta-D-GlcNAc [N-[(2R,3R,4R,5S,6R)-5-[(2S,3S,4S,5R,6R)-4-[(2S,3S,4S,5S,6R)-3-[(2S,3R,4R,5S,6R)-3-Acetamido-4-hydroxy-6-(hydroxymethyl)-5-[(2S,3R,4S,5R,6R)-3,4,5-trihydroxy-6-(hydroxymethyl)oxan-2-yl]oxyoxan-2-yl]oxy-4,5-dihydroxy-6-(hydroxymethyl)oxan-2-yl]oxy-6-[[(2S,3S,4S,5S,6R)-3-[(2S,3R,4R,5S,6R)-3-acetamido-4-hydroxy-6-(hydroxymethyl)-5-[(2S,3R,4S,5R,6R)-3,4,5-trihydroxy-6-(hydroxymethyl)oxan-2-yl]oxyoxan-2-yl]oxy-4,5-dihydroxy-6-(hydroxymethyl)oxan-2-yl]oxymethyl]-3,5-dihydroxyoxan-2-yl]oxy-2,4-dihydroxy-6-(hydroxymethyl)oxan-3-yl]acetamide]: CHEBI:150372; formula C54H91N3O41, charge 0; SMILES CC(=O)N[C@@H]1[C@@H](O)[C@H](O[C@@H]2O[C@H](CO[C@H]3O[C@H](CO)[C@@H](O)[C@H](O)[C@@H]3O[C@@H]3O[C@H](CO)[C@@H](O[C@@H]4O[C@H](CO)[C@H](O)[C@H](O)[C@H]4O)[C@H](O)[C@H]3NC(C)=O)[C@@H](O)[C@H](O[C@H]3O[C@H](CO)[C@@H](O)[C@H](O)[C@@H]3O[C@@H]3O[C@H](CO)[C@@H](O[C@@H]4O[C@H](CO)[C@H](O)[C@H](O)[C@H]4O)[C@H](O)[C@H]3NC(C)=O)[C@@H]2O)[C@@H](CO)O[C@H]1O
Reaction SMILES (left to right): *N[C@@H](CC(=O)N[C@@H]1O[C@H](CO)[C@@H](O[C@@H]2O[C@H](CO)[C@@H](O[C@@H]3O[C@H](CO[C@H]4O[C@H](CO)[C@@H](O)[C@H](O)[C@@H]4O[C@@H]4O[C@H](CO)[C@@H](O[C@@H]5O[C@H](CO)[C@H](O)[C@H](O)[C@H]5O)[C@H](O)[C@H]4NC(C)=O)[C@@H](O)[C@H](O[C@H]4O[C@H](CO)[C@@H](O)[C@H](O)[C@@H]4O[C@@H]4O[C@H](CO)[C@@H](O[C@@H]5O[C@H](CO)[C@H](O)[C@H](O)[C@H]5O)[C@H](O)[C@H]4NC(C)=O)[C@@H]3O)[C@H](O)[C@H]2NC(C)=O)[C@H](O)[C@H]1NC(C)=O)C(*)=O.[H]O[H]>>*N[C@@H](CC(=O)N[C@@H]1O[C@H](CO)[C@@H](O)[C@H](O)[C@H]1NC(C)=O)C(*)=O.CC(=O)N[C@@H]1[C@@H](O)[C@H](O[C@@H]2O[C@H](CO[C@H]3O[C@H](CO)[C@@H](O)[C@H](O)[C@@H]3O[C@@H]3O[C@H](CO)[C@@H](O[C@@H]4O[C@H](CO)[C@H](O)[C@H](O)[C@H]4O)[C@H](O)[C@H]3NC(C)=O)[C@@H](O)[C@H](O[C@H]3O[C@H](CO)[C@@H](O)[C@H](O)[C@@H]3O[C@@H]3O[C@H](CO)[C@@H](O[C@@H]4O[C@H](CO)[C@H](O)[C@H](O)[C@H]4O)[C@H](O)[C@H]3NC(C)=O)[C@@H]2O)[C@@H](CO)O[C@H]1O
Status: approved, chemically balanced.

Literature: PMID:36973249
